Curated chemical-gene interactions, Comparative Toxicogenomics Database
Organism: Rattus norvegicus

Effects on cell and tissue processes:
- [methylmercuric chloride affects amino acid biosynthetic process] which results in decreased abundance of the compound, in Feces (PMID 31918252)

Compound: 3-keto-5-aminohexanoate (MeSH C002897)
